Reaction: alpha-pinene + O2 + 2 e(-) = pinocarveol + H2O
Not balanced or not checked.
Compounds:
- alpha-pinene (MNXM1364660; chebi:36740), C10H16, charge 0, SMILES CC1=CCC2CC1C2(C)C
- O2 (MNXM735438; chebi:15379), O2, charge 0, SMILES O=O
- e(-) (MNXM861; chebi:10545)
- pinocarveol (MNXM6386; chebi:26137), C10H16O, charge 0, SMILES C=C1C(O)CC2CC1C2(C)C
- H2O (WATER; mnx:WATER), H2O, charge 0, SMILES [H]O[H]

The same reaction in each source database:
- KEGG: alpha-Pinene + Oxygen + 2 H+ + 2 e- <=> Pinocarveol + H2O
- ModelSEED: O2 + 2 H+ + 2 e- + alpha-Pinene = H2O + Pinocarveol

Names: alpha-pinene monooxygenase; alpha-Pinene monooxygenase
EC numbers: 1.14.-.-
Source identifiers: KEGG R06404, ModelSEED rxn39712
MetaNetX MNXR149561
